Organism: Mus musculus

Ligands in cell-cell communication lists:
- Mmp7 (Matrilysin): listed by Baccin 2020, Cain 2020, ConnectomeDB2025, LIANA mouse consensus, Skelly 2018; inferred from the human pair; ecm ligand; curators' verdict: not expressed; PMID 16200075
- Lamb3 (Laminin subunit beta-3): listed by Cain 2020, LIANA mouse consensus, OmniPath ligrecextra, Skelly 2018; PMID 32196115
- Lamc2 (Laminin subunit gamma-2): listed by Cain 2020, LIANA mouse consensus, NicheNet v1, Skelly 2018; predicted
- Dusp18 (Dual specificity protein phosphatase 18): listed by Cain 2020, NicheNet v1, OmniPath ligrecextra; stimulation; PMID 15677332, 10842354
- G5E874: listed by OmniPath ligrecextra; PMID 32196115
- Itgb1 (Integrin beta-1): listed by NicheNet v1; predicted
- Q3UN27: listed by OmniPath ligrecextra; PMID 16200075

Receptor: Cd151
Protein name: CD151 antigen